Organism: Pseudomonas aeruginosa (strain LESB58)

Member: 3-demethoxyubiquinol 3-hydroxylase, gene coq7 (PLES_06341), UniProt B7V613, EC 1.14.99.60
  a 5-methoxy-2-methyl-3-(all-trans-polyprenyl)benzene-1,4-diol + AH2 + O2 = a 3-demethylubiquinol + A + H2O [RHEA:50908]
  Cofactors: Fe cation
  Location: Cell membrane; Peripheral membrane protein
  Function: Catalyzes the hydroxylation of 2-nonaprenyl-3-methyl-6-methoxy-1,4-benzoquinol during ubiquinone biosynthesis.
  Evidence for the pathway: by sequence model
Member: 4-hydroxybenzoate octaprenyltransferase, gene ubiA (PLES_57531), UniProt B7V5P9, EC 2.5.1.39
  all-trans-octaprenyl diphosphate + 4-hydroxybenzoate = 4-hydroxy-3-(all-trans-octaprenyl)benzoate + diphosphate [RHEA:27782]
  Cofactors: Mg(2+)
  Location: Cell inner membrane; Multi-pass membrane protein
  Function: Catalyzes the prenylation of para-hydroxybenzoate (PHB) with an all-trans polyprenyl group. Mediates the second step in the final reaction sequence of ubiquinone-8 (UQ-8) biosynthesis, which is the condensation of the polyisoprenoid side chain with PHB, generating the first membrane-bound Q intermediate 3-octaprenyl-4-hydroxybenzoate.
  Evidence for the pathway: by sequence model
Member: 3-octaprenyl-4-hydroxybenzoate carboxy-lyase, gene ubiD (PLES_56311), UniProt B7V5C7, EC 4.1.1.98
  a 4-hydroxy-3-(all-trans-polyprenyl)benzoate + H(+) = a 2-(all-trans-polyprenyl)phenol + CO2 [RHEA:41680]
  Cofactors: prenylated FMN, Mn(2+)
  Location: Cell membrane; Peripheral membrane protein
  Evidence for the pathway: by sequence model
Member: Ubiquinone/menaquinone biosynthesis C-methyltransferase UbiE, gene ubiE (PLES_54531), UniProt B7V3F6, EC 2.1.1.163, 2.1.1.201
  a 2-demethylmenaquinol + S-adenosyl-L-methionine = a menaquinol + S-adenosyl-L-homocysteine + H(+) [RHEA:42640]
  a 2-methoxy-6-(all-trans-polyprenyl)benzene-1,4-diol + S-adenosyl-L-methionine = a 5-methoxy-2-methyl-3-(all-trans-polyprenyl)benzene-1,4-diol + S-adenosyl-L-homocysteine + H(+) [RHEA:28286]
  Function: Methyltransferase required for the conversion of demethylmenaquinol (DMKH2) to menaquinol (MKH2) and the conversion of 2-polyprenyl-6-methoxy-1,4-benzoquinol (DDMQH2) to 2-polyprenyl-3-methyl-6-methoxy-1,4-benzoquinol (DMQH2).
  Evidence for the pathway: by sequence model
Member: Ubiquinone biosynthesis O-methyltransferase, gene ubiG (PLES_18971), UniProt B7V9J5, EC 2.1.1.222, 2.1.1.64
  a 3-demethylubiquinol + S-adenosyl-L-methionine = a ubiquinol + S-adenosyl-L-homocysteine + H(+) [RHEA:44380]
  a 3-(all-trans-polyprenyl)benzene-1,2-diol + S-adenosyl-L-methionine = a 2-methoxy-6-(all-trans-polyprenyl)phenol + S-adenosyl-L-homocysteine + H(+) [RHEA:31411]
  Function: O-methyltransferase that catalyzes the 2 O-methylation steps in the ubiquinone biosynthetic pathway.
  Evidence for the pathway: by sequence model
Regulator: Probable protein kinase UbiB, gene ubiB (PLES_54551), UniProt B7V3F8, EC 2.7.-.-
  Location: Cell inner membrane; Multi-pass membrane protein
  Function: Is probably a protein kinase regulator of UbiI activity which is involved in aerobic coenzyme Q (ubiquinone) biosynthesis.

Pathway: ubiquinone biosynthesis (cofactor biosynthesis) in Pseudomonas aeruginosa (strain LESB58).
